EC 3.2.1.20: alpha-glucosidase (BRENDA) (part 7 of 27)
Reaction: Hydrolysis of terminal, non-reducing (1->4)-linked alpha-D-glucose residues with release of D-glucose

Substrates and products (continued):
- maltotriose + 2 H2O -> 3 D-glucose (44% of the activity with maltose); Pyrobaculum arsenaticum, Pyrobaculum arsenaticum DSM 13514 [Jung 2016]
- maltotriose + H2O -> ?; Apis cerana japonica, Thermoascus aurantiacus, Sulfurisphaera tokodaii, Ferroplasma acidiphilum, Ferroplasma acidiphilum DSM 12658 [Wongchawalit 2006, Carvalho 2010, Park 2013, Ferrer 2005, Golyshina 2006]
- maltotriose + H2O -> ? (low activity); Apis cerana indica [Kaewmuangmoon 2013]
- maltotriose + H2O -> ? (poor substrate); Thermus thermophilus HB27 [Alarico 2008]
- maltotriose + H2O -> ? (poor substrate. Enzyme can hydrolyze maltotriose but only at higher substrate and enzyme concentrations); Thermus thermophilus HB8, Thermus thermophilus HB27 [Alarico 2008]
- maltotriose + H2O -> alpha-D-glucose + ?; Bifidobacterium longum subsp. Longum [Kim 2017]
- maltotriose + H2O -> alpha-D-glucose + ? (highest activity); Bifidobacterium longum subsp. Longum [Kim 2017]
- maltotriose + H2O -> alpha-D-glucose + maltose; Bacillus sp. (in: Bacteria) [Nakao 1994]
- maltotriose + H2O -> D-glucose + ?; Thermoplasma acidophilum [Seo 2011]
- maltotriose + H2O -> D-glucose + ? (assay at 60°C); Caldanaerobacter subterraneus subsp. tengcongensis MB4 [Zhou 2009]
- maltotriose + H2O -> D-glucose + ? (assay at pH 6.0, 30°C); Quesada gigas [Fonseca 2010]
- maltotriose + H2O -> D-glucose + maltose; Zea mays [Matsui 1981]
- maltotriose + H2O -> maltose + alpha-D-glucose; Trichomonas vaginalis, Apis cerana japonica, Picrophilus torridus, Sulfolobus acidocaldarius [Ter Kuile 2000, Wongchawalit 2006, Angelov 2006, Choi 2013]
- maltotriose + H2O -> maltose + alpha-D-glucose (best substrate); Apis mellifera [Nishimoto 2001]
- maltotriose + H2O -> maltose + D-glucose; Aspergillus awamori, Oryctolagus cuniculus, Oryza sativa, [Bacillus] caldovelox, [Bacillus] caldovelox DSM 411, Paecilomyces variotii, Paecilomyces variotii CMI 1696, Lipomyces starkeyi, Lipomyces starkeyi CBS 1809, Sus scrofa, Beta vulgaris, Glycine max, Bacillus licheniformis, Allium fistulosum, Paenibacillus amylolyticus, Vigna radiata, Vitis vinifera, Lentinula edodes, Bacillus amyloliquefaciens, Mucor racemosus, Penicillium oxalicum, Mucor javanicus, Bacillus cereus, Equus caballus, Homo sapiens, Saccharolobus solfataricus, Hordeum vulgare, Aspergillus niger, Dysdercus peruvianus, Thermoanaerobacter thermohydrosulfuricus, Thermoanaerobacter thermohydrosulfuricus 39E, Apis mellifera, Aureobasidium pullulans, Bacillus subtilis, Levilactobacillus brevis, Bacteroides thetaiotaomicron, Bacteroides thetaiotaomicron 95-1, Malbranchea cinnamomea, Thermomonospora curvata, Mortierella alliacea, Purpureocillium lilacinum, Purpureocillium lilacinum HKS-124, Saccharolobus solfataricus MT-4 / DSM 5833, Solanum tuberosum, Alkalihalophilus pseudofirmus [Yamasaki 1977a, Pereira 1989, Matsui 1988, Yamasaki 1987, Giblin 1987, O'Mahony 1987, Kelly 1985, Yamasaki 1985a, Suzuki 1985a, Suzuki 1985b, Yamasaki 1985b, Thirunavukkarasu 1984, Suzuki 1984, Kelly 1980, Yamasaki 1979, Peruffo 1978, Yamasaki 1978, Urlaub 1978, Yamasaki 1977c, Yamasaki 1977d, Yamasaki 1973b, Yamasaki 1974, Takahashi 1971, Sorensen 1982, Giudicelli 1980]
- maltotriose + H2O -> maltose + D-glucose; further papers [Chadalavada 1997, Rolfsmeier 1995, Im 1995, Kita 1991, Silva 1995, Saha 1991, Kimura 1990, Saha 1993, Schoenert 1999, De Cort 1994, Smith 1991, Gupta 1993, Janda 1997, Tanaka 2002, Kobayashi 2003, Martino 2001, Taylor 2001, Wang 2017b]
- maltotriose + H2O -> maltose + D-glucose (activity with maltase, no activity with alpha-glucosidase); Bacillus amyloliquefaciens [Fogarty 1985]
- maltotriose + H2O -> maltose + D-glucose (best substrate); Aspergillus nidulans [Kato 2002]
- maltotriose + H2O -> maltose + D-glucose (hydrolyzed by alpha-glucosidase II and III, no activity with alpha-glucosidase I); Saccharomyces cerevisiae [Matsusaka 1977]
- melizitose + H2O -> ? (activity with maltase, no activity with alpha-glucosidase); Bacillus amyloliquefaciens [Fogarty 1985]
- methyl alpha-D-glucopyranoside + H2O -> methanol + alpha-D-glucopyranose; Pyrococcus furiosus [Chang 2001]
- methyl-alpha-glucoside + H2O -> methanol + alpha-D-glucose; Mucor javanicus, Saccharolobus solfataricus, Pyrococcus furiosus [Yamasaki 1973b, Rolfsmeier 1995, Constantino 1990]
- methyl-alpha-glucoside + H2O -> methanol + alpha-D-glucose (hydrolysis with alpha-glucosidase I, no activity with alpha-glucosidase II and III); Saccharomyces cerevisiae [Matsusaka 1977]
- methyl-alpha-glucoside + H2O -> methanol + alpha-D-glucose (no activity); Malbranchea cinnamomea [Gupta 1993]
- methyl-alpha-glucoside + H2O -> methanol + alpha-D-glucose (phenyl-alpha-glucopyranoside); Parageobacillus thermoglucosidasius, Parageobacillus thermoglucosidasius KP 1006 [Suzuki 1976]
- methyl-alpha-maltoside + H2O -> ?; Mucor javanicus [Yamasaki 1973b]
- n-dodecyl-beta-D-maltoside + H2O -> ?; Thermotoga maritima [Raasch 2000]
- nigerose + H2O -> 2 alpha-D-glucose; Oryza sativa, Sus scrofa, Zea mays, Mucor javanicus, Bacillus cereus, Equus caballus, Thermococcus sp., Thermococcus sp. AN1, Hordeum vulgare, Aspergillus niger, Bacillus sp. (in: Bacteria), Bacillus sp. (in: Bacteria) SAM1606, Entamoeba histolytica, Entamoeba histolytica HM1:IMSS, Aspergillus nidulans, Aspergillus nidulans ABPU1, Apis mellifera [Matsui 1988, Suzuki 1985a, Matsui 1981, Yamasaki 1973b, Yamasaki 1974, Takahashi 1971, Sorensen 1982, Giudicelli 1980, Piller 1996, Im 1995, Kita 1991, Muslin 2000, Nakao 1994, Bravo-Torres 2003, Kato 2002, Nishimoto 2001]
- nigerose + H2O -> 2 alpha-D-glucose (best substrate, hydrolysis of the alpha-1,3-glycosidic bond); Entamoeba histolytica, Entamoeba histolytica HM1:IMSS [Bravo-Torres 2004]
- nigerose + H2O -> 2 alpha-D-glucose (high activity); Mortierella alliacea, Mortierella alliacea YN-15, Trichomonas vaginalis [Tanaka 2002, Ter Kuile 2000]
- nigerose + H2O -> 2 alpha-D-glucose (hydrolysis of alpha-1,3-glycosidic bond of the nonreducing terminal unit); Thermus caldophilus, Thermus caldophilus GK24 [Nashiru 2001]
- nigerose + H2O -> 2 alpha-D-glucose (hydrolyzed by alpha-glucosidase II and III, no activity with alpha-glucosidase I); Saccharomyces cerevisiae [Matsusaka 1977]
- nigerose + H2O -> 2 D-glucose; Pyrobaculum arsenaticum, Pyrobaculum arsenaticum DSM 13514 [Jung 2016]
- nigerose + H2O -> 2 D-glucose (best substrate); Purpureocillium lilacinum, Purpureocillium lilacinum HKS-124 [Kobayashi 2003]
- nigerose + H2O -> 2 D-glucose (hydrolyzed to e lesser extent than maltose); Thermoplasma acidophilum [Seo 2011]
- nigerose + H2O -> ?; Thermus thermophilus HB8, Thermus thermophilus HB27 [Alarico 2008]
- nigerose + H2O -> alpha-D-glucose + ?; Bifidobacterium longum subsp. Longum [Kim 2017]
- nigerose + H2O -> alpha-D-glucose + D-glucose (alpha-1,3-linkage, very low activity); Schizosaccharomyces pombe [Okuyama 2005]
- nigerose + H2O -> alpha-D-glucose + D-glucose (i.e. alpha-D-Glc-(1->3)-D-Glc); Sulfolobus acidocaldarius [Choi 2013]
- nigerose + maltose -> 4-O-alpha-nigerosyl-D-glucose + D-glucose (transglycosylation activity); Purpureocillium lilacinum [Kobayashi 2003]
- oligomaltose + H2O -> D-glucose (broad ability in transglycosylation activity on nonsugar acceptors); Geobacillus sp. HTA-462 [Shirai 2008]
- oligosaccharides + H2O -> alpha-D-glucose (various substrates, enzyme is exo-acting to release alpha-D-glucose, preferential cleavage of the alpha-1,4-bond); Pyrococcus furiosus [Chang 2001]
- p-aminophenyl-alpha-D-glucoside + H2O -> alpha-D-glucose + 4-aminophenol; Dysdercus peruvianus [Silva 1995]
- p-nitrophenyl alpha-D-glucopyranoside + H2O -> 4-nitrophenol + D-glucose (assay at pH 6.8, 37°C, reaction stopped by adding Na2CO3); Saccharomyces cerevisiae [Wu 2010]
- p-nitrophenyl alpha-D-glucopyranoside + H2O -> ? + p-nitrophenol + alpha-D-glucopyranose; Saccharomyces cerevisiae [Park 2008]
- p-nitrophenyl alpha-D-glucopyranoside -> 4-nitrophenol + D-glucose (assay at pH 6.8, 37°C); Saccharomyces cerevisiae [Wu 2009b]
- p-nitrophenyl-alpha-D-glucopyranoside + H2O -> 4-nitrophenol + D-glucose; Bacillus subtilis, Mougeotia sp., Zygnema cylindricum, Mesotaenium caldariorum, Lipomyces starkeyi, Bacillus sp. (in: Bacteria), Drosophila melanogaster, Solanum tuberosum, Vitis vinifera, Saccharomyces pastorianus, Equus caballus, Homo sapiens, Thermococcus sp., Saccharolobus solfataricus, Hordeum vulgare, Dysdercus peruvianus, Thermoanaerobacter thermohydrosulfuricus, Apis mellifera, Pyrococcus furiosus, Malbranchea cinnamomea, Thermomonospora curvata, Crithidia fasciculata, Leishmania donovani, Leishmania major, Leishmania infantum, Leishmania braziliensis, Herpetomonas muscarum [Schönert 1998, Cannel 1987, Kelly 1985, Kelly 1983, Tanimura 1979, Killilea 1978, Peruffo 1978, Needleman 1978, Giudicelli 1980, Chadalavada 1997, Piller 1996, Rolfsmeier 1995, Im 1995, Silva 1995, Saha 1991, Kimura 1990, Constantino 1990, Gupta 1993, Janda 1997, Jacoboson 2001, Jacobson 2001]
- p-nitrophenyl-alpha-D-glucopyranoside + H2O -> 4-nitrophenol + D-glucose (best substrate); [Bacillus] caldovelox, [Bacillus] caldovelox DSM 411 [Giblin 1987]
- p-nitrophenyl-alpha-D-glucopyranoside + H2O -> 4-nitrophenol + D-glucose (high activity with alpha-glucosidase, no activity with maltase); Bacillus amyloliquefaciens [Fogarty 1985]
- p-nitrophenyl-alpha-D-glucopyranoside + H2O -> 4-nitrophenol + D-glucose (maltase shows low activity with p-nitrophenyl-alpha-D-glucopyranoside, alpha-glucosidase shows high activity); Bacillus licheniformis [Kelly 1986]
- p-nitrophenyl-alpha-D-glucopyranoside + H2O -> 4-nitrophenol + D-glucose (no activity); Paenibacillus amylolyticus [Kelly 1980]
- p-nitrophenyl-alpha-D-glucopyranoside + H2O -> 4-nitrophenol + D-glucose (p-nitrophenyl-alpha-D-glucopyranoside); Bacillus licheniformis, Tetrahymena pyriformis, Tetrahymena pyriformis W, Lactobacillus acidophilus, Bacillus amyloliquefaciens, Parageobacillus thermoglucosidasius, Parageobacillus thermoglucosidasius KP 1006, Levilactobacillus brevis [Kelly 1986, Banno 1985, Thirunavukkarasu 1984, Li 1983, Urlaub 1978, Suzuki 1976, De Cort 1994]
- p-nitrophenyl-alpha-D-maltoside + H2O -> p-nitrophenol + alpha-D-maltose; Escherichia coli [Paul 2008]
- palatinose + H2O -> ? (alpha-1,6 linkage); Thermus thermophilus HB8, Thermus thermophilus HB27 [Alarico 2008]
- palatinose + H2O -> alpha-D-glucose + D-fructose; Homo sapiens, Thermococcus sp., Thermococcus sp. AN1, Bacillus sp. (in: Bacteria) [Chadalavada 1997, Piller 1996, Nakao 1994]
- panose + H2O -> ?; Thermus thermophilus HB8, Thermus thermophilus HB27, Thermus thermophilus HB27 HB27 / ATCC BAA-163 / DSM 7039, Sulfurisphaera tokodaii, Thermoplasma acidophilum [Alarico 2008, Park 2013, Seo 2011]
- panose + H2O -> alpha-D-glucopyranose + alpha-D-glucopyranosyl-1,4-alpha-D-glucopyranosyl-1,6-alpha-D-glucopyranosyl-1,4-D-glucopyranose (hydrolysis of alpha-1,6-glycosidic bond of the nonreducing terminal unit); Thermus caldophilus [Nashiru 2001]
- panose + H2O -> maltose + alpha-D-glucose; Oryza sativa, Lipomyces starkeyi, Lipomyces starkeyi CBS 1809, Zea mays, Saccharomycopsis fibuligera, Saccharomycopsis fibuligera KZ, Thermococcus sp., Thermococcus sp. AN1, Aspergillus niger, Thermoanaerobacter thermohydrosulfuricus, Bacteroides thetaiotaomicron [Matsui 1988, Kelly 1985, Matsui 1981, Reiser 1995, Piller 1996, Duan 1995, Saha 1991, Smith 1991]
- panose + H2O -> maltose + alpha-D-glucose (alpha-D-Glc-(1->6)-alpha-D-Glc-(1->4)-D-Glc); Sulfolobus acidocaldarius [Choi 2013]
- panose + H2O -> maltose + alpha-D-glucose (low activity); Schizosaccharomyces pombe [Okuyama 2005]
- panose -> alpha-D-glucose + tetrasaccharides (product: transglucosylation products); Aspergillus niger [Duan 1995]
- phenyl alpha-D-glucoside + H2O -> phenol + alpha-D-glucose; Aspergillus awamori, Oryza sativa, Bacillus licheniformis, Zea mays, Lentinula edodes, Saccharomyces cerevisiae, Zea indurata, Saccharomyces logos, Aspergillus niger, Thermoanaerobacter thermohydrosulfuricus, Apis mellifera [Yamasaki 1977a, Matsui 1988, Thirunavukkarasu 1984, Matsui 1981, Yamasaki 1978, Matsusaka 1977, Chiba 1975, Chiba 1973, Kita 1991, Saha 1991, Kimura 1990, Nishimoto 2001]
- phenyl alpha-D-glucoside + H2O -> phenol + alpha-D-glucose (phenyl-alpha-glucopyranoside); Parageobacillus thermoglucosidasius, Parageobacillus thermoglucosidasius KP 1006 [Suzuki 1976]
- phenyl alpha-glucoside + H2O -> alpha-D-glucose + phenol; Oryza sativa, Saccharomyces cerevisiae, Aspergillus niger, Apis mellifera [Matsui 1988, Matsusaka 1977, Kita 1991, Kimura 1990]
- phenyl alpha-glucoside + H2O -> alpha-D-glucose + phenol (low activity); Schizosaccharomyces pombe, Panicum miliaceum [Okuyama 2005, Yamasaki 2005]
- phenyl alpha-maltoside + H2O -> alpha-D-glucose + ? (preferred substrate, stereospecific production of alpha-D-glucose which spontaneously mutarotates to beta-glucose); Schizosaccharomyces pombe [Okuyama 2005]
- phenyl alpha-maltoside + H2O -> alpha-D-glucose + phenyl alpha-D-glucoside; Zea mays, Vigna radiata, Lentinula edodes, Mucor racemosus, Penicillium oxalicum, Mucor javanicus, Talaromyces purpureogenus, Bacillus cereus, Aspergillus niger [Matsui 1981, Yamasaki 1979, Yamasaki 1978, Yamasaki 1977c, Yamasaki 1977d, Yamasaki 1973b, Yamasaki 1976b, Yamasaki 1974, Kita 1991]
- phenyl alpha-maltoside + H2O -> alpha-D-glucose + phenyl alpha-D-glucoside (hydrolyzed by alpha-glucosidase II and III, no activity with alpha-glucosidase I); Saccharomyces cerevisiae [Matsusaka 1977]
- phenyl alpha-maltoside + H2O -> alpha-D-glucose + phenyl alpha-D-glucoside (product: alpha-D-glucose + ?); Oryza sativa [Matsui 1988]
- phenyl maltoside + H2O -> phenol + alpha-D-glucose; Apis mellifera [Kimura 1990, Nishimoto 2001]
- phenyl-alpha-D-glucoside + H2O -> phenol + alpha-D-glucose; Dysdercus peruvianus [Silva 1995]
- resorufin alpha-D-glucopyranoside + H2O -> ? (assay at room temperature, 10 min incubation, 7.4 nM enzyme concentration); Homo sapiens [Motabar 2009]
- RS toxin + H2O -> ? (host-specific Rhizoctonia solani toxin, purified from Rhizoctonia solani-inoculated rice sheath, inactivation of the toxin, preferred substrate); Trichoderma viride, Trichoderma viride TvMNT7 [Shanmugam 2001]
- soluble starch + H2O -> ? (76.2% activity compared to amylopectin); Alkalihalophilus pseudofirmus, Alkalihalophilus pseudofirmus 703 [Wang 2017b]
- soluble starch + H2O -> ? (low activity); Apis cerana indica [Kaewmuangmoon 2013]
- soluble starch + H2O -> alpha-D-glucose; Schizosaccharomyces pombe [Okuyama 2005]
- soluble starch + H2O -> alpha-D-glucose (very low activity); Panicum miliaceum [Yamasaki 2005]
- starch + H2O -> ? (assay at 65°C, pH 5.0, reaction stopped with Na2CO3); Aspergillus niveus [da Silva 2009]

References:
[Yamasaki 1977a] Yamasaki, Y.; Suzuki, Y.; Ozawa, J. Three forms of alpha-glucosidase and a glucoamylase from Aspergillus awamori (1977), Agric. Biol. Chem., 41, 2149-2161.
[Schönert 1998] Schönert, S.; Buder, T.; Dahl, M.K. Identification and enzymatic characterization of the maltose-inducible alpha-glucosidase MalL (sucrase-isomaltase-maltase) of Bacillus subtilis (1998), J. Bacteriol., 180, 2574-2578.
[Pereira 1989] Pereira, B.; Sivakami, S. Neutral maltase/glucoamylase from rabbit renal cortex (1989), Biochem. J., 261, 43-47.
[Matsui 1988] Matsui, H.; Ito, H.; Chiba, S. Low molecular-activity alpha-glucosidase from ungerminated rice seed (1988), Agric. Biol. Chem., 52, 1859-1860.
[Yamasaki 1987] Yamasaki, Y.; Konno, H. Purification and properties of wall-bound alpha-glucosidase from suspension-cultured rice cells (1987), Agric. Biol. Chem., 51, 3239-3244.
[Giblin 1987] Giblin, M.; Kelly, C.T.; Fogarty, W.M. Thermostable alpha-glucosidase produced by Bacillus caldovelox DSM411 (1987), Can. J. Microbiol., 33, 614-618.
[Cannel 1987] Cannel, R.J.P.; Walker, J.M. alpha-Glucosidase inhibitory activities from freshwater green algae (1987), Biochem. Soc. Trans., 15, 521.
[O'Mahony 1987] O'Mahony, M.R.; Kelly, C.T.; Fogarty, W.M. Purification and characterization of the extracellular maltase of Paecilomyces varioti CMI 16196 (1987), Biotechnol. Lett., 9, 317-322.
[Kelly 1986] Kelly, C.T.; Giblin, M.; Fogarty, W.M. Resolution, purification, characterization of two extracellular glucohydrolases, alpha-glucosidase and maltase, of Bacillus licheniformis (1986), Can. J. Microbiol., 32, 342-347.
[Kelly 1985] Kelly, C.T.; Moriarty, M.E.; Fogarty, W.M. Thermostable extracellular alpha-amylase and alpha-glucosidase of Lipomyces starkeyi (1985), Appl. Microbiol. Biotechnol., 22, 352-358.
[Fogarty 1985] Fogarty, W.M.; Kelly, C.T.; Kadam, S.K. Separation and characterization of an alpha-glucosidase and maltase from Bacillus amyloliquefaciens (1985), Can. J. Microbiol., 31, 670-674.
[Yamasaki 1985a] Yamasaki, Y.; Konno, H. Three forms of alpha-glucosidase from suspension-cultured rice cells (1985), Agric. Biol. Chem., 49, 3383-3390.
[Suzuki 1985a] Suzuki, Y.; Uchida, K. Multiple forms of alpha-glucosidase from pig duodenum (1985), Agric. Biol. Chem., 49, 1573-1581.
[Suzuki 1985b] Suzuki, Y.; Uchida, K. An alpha-glucosidase from endosperm of germinating edible beet seeds (1985), Agric. Biol. Chem., 49, 863-865.
[Yamasaki 1985b] Yamasaki, Y.; Konno, H. Two forms of alpha-glucosidase from soybean callus (1985), Agric. Biol. Chem., 49, 849-850.
[Banno 1985] Banno, Y.; Nozawa, Y. Purification and characterization of lysosomal alpha-glucosidase secreted by eukaryote Tetrahymena (1985), J. Biochem., 97, 409-418.
[Thirunavukkarasu 1984] Thirunavukkarasu, M.; Priest, F.G. Purification and characterization of an extracellular and a cellular alpha-glucosidase from Bacillus licheniformis (1984), J. Gen. Microbiol., 130, 3135-3141.
[Suzuki 1984] Suzuki, Y.; Uchida, K. Three forms of alpha-glucosidase from welsh onion (Allium fistulosum L.) (1984), Agric. Biol. Chem., 48, 1343-1345.
[Li 1983] Li, K.B.; Chan, K.Y. Production and properties of alpha-glucosidase from Lactobacillus acidophilus (1983), Appl. Environ. Microbiol., 46, 1380-1387.
[Kelly 1983] Kelly, C.T.; O'Reilly, F.; Fogarty, W.M. Extracellular alpha-glucosidase of an alkalophilic microorganism, Bacillus sp. ATCC 21591 (1983), FEMS Microbiol. Lett., 20, 55-59.
[Matsui 1981] Matsui, H.; Yazawa, I.; Chiba, S. Purification and substrate specificity of sweet corn alpha-glucosidase (1981), Agric. Biol. Chem., 45, 887-894.
[Kelly 1980] Kelly, C.T.; Heffernan, M.E.; Fogarty, W.M. A novel alpha-glucosidase produced by Bacillus amylolyticus (1980), Biotechnol. Lett., 2, 351-356.
[Yamasaki 1979] Yamasaki, Y.; Suzuki, Y. Purification and properties of three forms of alpha-glucosidase from germinated green gram (Phaseolus vidissimus Ten.) (1979), Agric. Biol. Chem., 43, 481-489.
[Tanimura 1979] Tanimura, T.; Kitamura, K.; Fukuda, T.; Kikuchi, T. Purification and partial characterization of three forms of alpha-glucosidase from the fruit fly Drosophila melanogaster (1979), J. Biochem., 85, 123-130.
[Killilea 1978] Killilea, S.D.; Clancy, M.J. Properties of potato alpha-glucosidase (1978), Phytochemistry, 17, 1429-1431.
[Peruffo 1978] Peruffo, A.D.B.; Renosto, F.; Pallavicini, C. alpha-Glucosidase from grape berries: partial purification and characterization (1978), Planta, 142, 195-201.
[Needleman 1978] Needleman, R.B.; Federoff, H.J.; Eccleshall, T.R.; Buchferer, B.; Marmur, J. Purification and characterization of an alpha-glucosidase from Saccharomyces carlsbergensis (1978), Biochemistry, 17, 4657-4661.
[Yamasaki 1978] Yamasaki, Y.; Suzuki, Y. Purification and properties of alpha-glucosidase and glucoamylase from Lentinus edodes (Berk.) Sing. (1978), Agric. Biol. Chem., 42, 971-980.
[Urlaub 1978] Urlaub, H.; Woeber, G. alpha-Glucosidase, a membrane-bound enzyme of alpha-glucan metabolism in Bacillus amyloliquefaciens. Purification and partial characterization (1978), Biochim. Biophys. Acta, 522, 161-173.
[Matsusaka 1977] Matsusaka, K.; Chiba, S.; Shimomura, T. Purification and substrate specificity of brewer's yeast alpha-glucosidase (1977), Agric. Biol. Chem., 41, 1917-1923.
[Yamasaki 1977c] Yamasaki, Y.; Suzuki, Y.; Ozawa, J. Certain properties of alpha-glucosidase from Mucor racemosus (1977), Agric. Biol. Chem., 41, 1559-1565.
[Yamasaki 1977d] Yamasaki, Y.; Suzuki, Y.; Ozawa, J. Purification and properties of alpha-glucosidase from Penicillium oxalicum (1977), Agric. Biol. Chem., 41, 1451-1458.
[Yamasaki 1973b] Yamasaki, Y.; Miyake, T.; Suzuki, Y. Properties of crystalline alpha-glucosidase from Mucor javanicus (1973), Agric. Biol. Chem., 37, 251-259.
[Suzuki 1976] Suzuki, Y.; Yuki, T.; Kishigami, T.; Abe, S. Purification and properties of extracellular alpha-glucosidase of a thermophile, Bacillus thermoglucosidius KP 1006 (1976), Biochim. Biophys. Acta, 445, 386-397.
[Yamasaki 1976b] Yamasaki, Y.; Suzuki, Y.; Ozawa, J. Purification and properties of alpha-glucosidase from Penicillium purpurogenum (1976), Agric. Biol. Chem., 40, 669-676.
[Chiba 1975] Chiba, S.; Shimomura, T. Purification and some properties of flint corn alpha-glucosidase (1975), Agric. Biol. Chem., 39, 1033-1040.
[Yamasaki 1974] Yamasaki, Y.; Suzuki, Y. Purification and properties of alpha-glucosidase from Bacillus cereus (1974), Agric. Biol. Chem., 38, 443-454.
[Chiba 1973] Chiba, S.; Saeki, T.; Shimomura, T. Purification and some properties of Saccharomyces logos alpha-glucosidase (1973), Agric. Biol. Chem., 37, 1823-1829.
[Takahashi 1971] Takahashi, N.; Shimomura, T.; Chiba, S. Studies on alpha-glucosidase in rice. Part I. Isolation and some properties of alpha-glucosidase I and alpha-glucosidase II (1971), Agric. Biol. Chem., 35, 2015-2024.
[Sorensen 1982] Sorensen, S.H.; Noren, O.; Sjoestroem, H.; Danielsen, E.M. Amphiphilic pig intestinal microvillus maltase/glucoamylase. Structure and specificity (1982), Eur. J. Biochem., 126, 559-568.
[Giudicelli 1980] Giudicelli, J.; Emiliozzi, R.; Vannier, C.; de Burlet, G.; Sudaka, P. Purification by affinity chromatography and characterization of a neutral alpha-glucosidase from horse kidney (1980), Biochim. Biophys. Acta, 612, 85-96.
[Chadalavada 1997] Chadalavada, D.M.; Sivakami, S. Purification and biochemical characterisation of human placental acid alpha-glucosidase (1997), Biochem. Mol. Biol. Int., 42, 1051-1061.
[Reiser 1995] Reiser, V.; Gasperik, J. Purification and characterization of the cell-wall-associated and extracellular alpha-glucosidase from Saccharomyces fibuligera (1995), Biochem. J., 308, 753-760.
[Piller 1996] Piller, K.; Daniel, R.M.; Petach, H.H. Properties and stabilization of an extracellular alpha-glucosidase from the extremely thermophilic archaebacteria Thermococcus strain AN1: enzyme activity at 130¦C (1996), Biochim. Biophys. Acta, 1292, 197-205.
[Rolfsmeier 1995] Rolfsmeier, M.; Blum, P. Purification and characterization of a maltase from the extremely thermophilic crenarchaeote Sulfolobus solfataricus (1995), J. Bacteriol., 177, 482-485.
[Im 1995] Im, H.; Henson, C.A. Characterization of high pI alpha-glucosidase from germinated barley seeds: substrate specificity subsite affinities and active-site residues (1995), Carbohydr. Res., 277, 145-159.
[Kita 1991] Kita, A.; Matsui, H.; Somoto, A.; Kimura, A.; Takata, M.; Chiba, S. Substrate specificity and subsite affinities of crystalline alpha-glucosidase from Aspergillus niger (1991), Agric. Biol. Chem., 55, 2327-2335.
[Silva 1995] Silva, C.P.; Terra, W.R. An alpha-glucosidase from perimicrovillar membranes of Dysdercus peruvianus (hemiptera: pyrrhocoridae) midgut cells. Purification and properties (1995), Insect Biochem. Mol. Biol., 25, 487-494.
[Muslin 2000] Muslin, E.H.; Kanikula, A.M.; Clark, S.E.; Henson, C.A. Overexpression, purification, and characterization of a barley alpha-glucosidase secreted by Pichia pastoris (2000), Protein Expr. Purif., 18, 20-26.
[Duan 1995] Duan, K.J.; Sheu, D.C.; Lin, C.T. Transglucosylation of a fungal alpha-glucosidase. The enzyme properties and correlation of isomaltooligosaccharide production (1995), Ann. N. Y. Acad. Sci., 750, 325-328.
[Nakao 1994] Nakao, M.; Nakayama, T.; Harada, M.; Kakudo, A.; Ikemoto, H.; Kobayashi, S.; Shibano, Y. Purification and characterization of a Bacillus sp. SAM1606 thermostable alpha-glucosidase with transglucosylation activity (1994), Appl. Microbiol. Biotechnol., 41, 337-343.
[Saha 1991] Saha, B.C.; Zeikus, J.G. Characterization of thermostable alpha-glucosidase from Clostridium thermosulfuricum 39E (1991), Appl. Microbiol. Biotechnol., 35, 568-571.
[Kimura 1990] Kimura, A.; Takewaki, S.; Matsui, H.; Kubota, M.; Chiba, S. Allosteric properties, substrate specificity and subsite affinities of honeybee alpha-glucosidase I (1990), J. Biochem., 107, 762-768.
[Saha 1993] Saha, B.C.; Bothast, R.J. Production and characteristics of an intracellular alpha-glucosidase from a color variant strain of Aureobasidium pullulans (1993), Curr. Microbiol., 27, 73-77.
[Schoenert 1999] Schoenert, S.; Buder, T.; Dahl, M.K. Properties of maltose-inducible alpha-glucosidase MalL (sucrase-isomaltase-maltase) in Bacillus subtilis: evidence for its contribution to maltodextrin utilization (1999), Res. Microbiol., 150, 167-177.
[De Cort 1994] De Cort, S.; Shantha Kumara, H.M.C.; Verachtert, H. Localization and characterization of alpha-glucosidase activity in Lactobacillus brevis (1994), Appl. Environ. Microbiol., 60, 3074-3078.
[Constantino 1990] Constantino, H.R.; Brown, S.H.; Kelly, R.M. Purification and characterization of an alpha-glucosidase from a hyperthermophilic archaebacterium, Pyrococcus furiosus, exhibiting a temperature optimum of 105 to 115¦C (1990), J. Bacteriol., 172, 3654-3660.
[Smith 1991] Smith, K.A.; Salyers, A.A. Characterization of a neopullulanase and an alpha-glucosidase from Bacteroides thetaiotaomicron 95-1 (1991), J. Bacteriol., 173, 2962-2968.
[Gupta 1993] Gupta, A.K.; Gautam, S.P. Purification and properties of an extracellular alpha-glucosidase from the thermophilic fungus Malbranchea sulfurea (1993), J. Gen. Microbiol., 139, 963-967.
[Janda 1997] Janda, L.; Pavelka, T.; Tichy, P.; Spizek, J.; Petricek, M. Production and properties of alpha-glucosidase from the thermotolerant bacterium Thermomonospora curvata (1997), J. Appl. Microbiol., 83, 470-476.
[Jacoboson 2001] Jacoboson, R.L.; Schlein, Y. Phlebotomus papatasi and Leishmania major parasites express alpha-amylase and alpha-glucosidase (2001), Acta Trop., 78, 41-49.
[Jacobson 2001] Jacobson, R.L.; Schlein, Y.; Eisenberger, C.L. The biological function of sand fly and Leishmania glycosidases (2001), Med. Microbiol. Immunol., 190, 51-55.
[Bravo-Torres 2003] Bravo-Torres, J.C.; Calvo-Mendez, C.; Flores-Carreon, A.; Lopez-Romero, E. Purification and biochemical characterization of a soluble alpha-glucosidase from the parasite Entamoeba histolytica (2003), Antonie van Leeuwenhoek, 84, 169-178.
[Kato 2002] Kato, N.; Suyama, S.; Shirokane, M.; Kato, M.; Kobayashi, T.; Tsukagoshi, N. Novel alpha-glucosidase from Aspergillus nidulans with strong transglycosylation activity (2002), Appl. Environ. Microbiol., 68, 1250-1256.
[Nishimoto 2001] Nishimoto, M.; Kubota, M.; Tsuji, M.; Mori, H.; Kimura, A.; Matsui, H.; Chiba, S. Purification and substrate specificity of honeybee, Apis mellifera L., alpha-glucosidase III (2001), Biosci. Biotechnol. Biochem., 65, 1610-1616.
[Tanaka 2002] Tanaka, Y.; Aki, T.; Hidaka, Y.; Furuya, Y.; Kawamoto, S.; Shigeta, S.; Ono, K.; Suzuki, O. Purification and characterization of a novel fungal alpha-glucosidase from Mortierella alliacea with high starch-hydrolytic activity (2002), Biosci. Biotechnol. Biochem., 66, 2415-2423.
[Kobayashi 2003] Kobayashi, I.; Tokuda, M.; Hashimoto, H.; Konda, T.; Nakano, H.; Kitahata, S. Purification and characterization of a new type of alpha-glucosidase from Paecilomyces lilacinus that has transglucosylation activity to produce alpha-1,3- and alpha-1,2-linked oligosaccharides (2003), Biosci. Biotechnol. Biochem., 67, 29-35.
[Raasch 2000] Raasch, C.; Streit, W.; Schanzer, J.; Bibel, M.; Gosslar, U.; Liebl, W. Thermotoga maritima AglA, an extremely thermostable NAD+-, Mn2+-, and thiol-dependent alpha-glucosidase (2000), Extremophiles, 4, 189-200.
[Bravo-Torres 2004] Bravo-Torres, J.C.; Villagomez-Castro, J.C.; Calvo-Mendez, C.; Flores-Carreon, A.; Lopez-Romero, E. Purification and biochemical characterisation of a membrane-bound alpha-glucosidase from the parasite Entamoeba histolytica (2004), Int. J. Parasitol., 34, 455-462.
[Shanmugam 2001] Shanmugam, V.; Sriram, S.; Babu, S.; Nandakumar, R.; Raguchander, T.; Balasubramanian, P.; Samiyappan, R. Purification and characterization of an extracellular alpha-glucosidase protein from Trichoderma viride which degrades a phytotoxin associated with sheath blight disease in rice (2001), J. Appl. Microbiol., 90, 320-329.
[Nashiru 2001] Nashiru, O.; Koh, S.; Lee, S.Y.; Lee, D.S. Novel alpha-glucosidase from extreme thermophile Thermus caldophilus GK24 (2001), J. Biochem. Mol. Biol., 34, 347-354.
[Ter Kuile 2000] Ter Kuile, B.H.; Hrdy, I.; Sanchez, L.B.; Muller, M. Purification and specificity of two alpha-glucosidase isoforms of the parasitic protist Trichomonas vaginalis (2000), J. Eukaryot. Microbiol., 47, 440-442.
[Martino 2001] Martino, A.; Schiraldi, C.; Fusco, S.; Di Lernia, I.; Costabile, T.; Pellicano, T.; Marotta, M.; Generoso, M.; van der Oost, J.; Sensen, C.W.; Charlebois, R.L.; Moracci, M.; Rossi, M.; De Rosa, M. Properties of the recombinant alpha-glucosidase from Sulfolobus solfataricus in relation to starch processing (2001), J. Mol. Catal. B, 11, 787-794.
[Chang 2001] Chang, S.T.; Parker, K.N.; Bauer, M.W.; Kelly, R.M. alpha-Glucosidase from Pyrococcus furiosus (2001), Methods Enzymol., 330, 260-269.
[Taylor 2001] Taylor, M.A.; Ross, H.A.; McRae, D.; Wright, F.; Viola, R.; Davies, H.V. Copy-DNA cloning and characterisation of a potato alpha-glucosidase: expression in Escherichia coli and effects of down-regulation in transgenic potato (2001), Planta, 213, 258-264.
[Okuyama 2005] Okuyama, M.; Tanimoto, Y.; Ito, T.; Anzai, A.; Mori, H.; Kimura, A.; Matsui, H.; Chiba, S. Purification and characterization of the hyper-glycosylated extracellular alpha-glucosidase from Schizosaccharomyces pombe (2005), Enzyme Microb. Technol., 37, 472-480.
[Yamasaki 2005] Yamasaki, Y.; Fujimoto, M.; Kariya, J.; Konno, H. Purification and characterization of an alpha-glucosidase from germinating millet seeds (2005), Phytochemistry, 66, 851-857.
[Wongchawalit 2006] Wongchawalit, J.; Yamamoto, T.; Nakai, H.; Kim, Y.M.; Sato, N.; Nishimoto, M.; Okuyama, M.; Mori, H.; Saji, O.; Chanchao, C.; Wongsiri, S.; Surarit, R.; Svasti, J.; Chiba, S.; Kimura, A. Purification and characterization of alpha-glucosidase I from Japanese honeybee (Apis cerana japonica) and molecular cloning of its cDNA (2006), Biosci. Biotechnol. Biochem., 70, 2889-2898.
[Angelov 2006] Angelov, A.; Putyrski, M.; Liebl, W. Molecular and biochemical characterization of alpha-glucosidase and alpha-mannosidase and their clustered genes from the thermoacidophilic archaeon Picrophilus torridus (2006), J. Bacteriol., 188, 7123-7131.
[Park 2008] Park, H.; Hwang, K.Y.; Kim, Y.H.; Oh, K.H.; Lee, J.Y.; Kim, K. Discovery and biological evaluation of novel alpha-glucosidase inhibitors with in vivo antidiabetic effect (2008), Bioorg. Med. Chem. Lett., 18, 3711-3715.
[Alarico 2008] Alarico, S.; da Costa, M.S.; Empadinhas, N. Molecular and physiological role of the trehalose-hydrolyzing alpha-glucosidase from Thermus thermophilus HB27 (2008), J. Bacteriol., 190, 2298-2305.
[Shirai 2008] Shirai, T.; Hung, V.S.; Morinaka, K.; Kobayashi, T.; Ito, S. Crystal structure of GH13 alpha-glucosidase GSJ from one of the deepest sea bacteria (2008), Proteins, 73, 126-133.
[Paul 2008] Paul, S.; Chaudhuri, T. K. Chaperone mediated solubilization of 69-kDa recombinant maltodextrin glucosidase in Escherichia coli (2008), J. Appl. Microbiol., 104, 35-41.
[Motabar 2009] Motabar, O.; Shi, Z.D.; Goldin, E.; Liu, K.; Southall, N.; Sidransky, E.; Austin, C.P.; Griffiths, G.L.; Zheng, W. A new resorufin-based alpha-glucosidase assay for high-throughput screening (2009), Anal. Biochem., 390, 79-84.
[da Silva 2009] da Silva, T.M.; Michelin, M.; Damasio, A.R.; Maller, A.; Almeida, F.B.; Ruller, R.; Ward, R.J.; Rosa, J.C.; Jorge, J.A.; Terenzi, H.F.; Polizeli, M.d.e..L. Purification and biochemical characterization of a novel alpha-glucosidase from Aspergillus niveus (2009), Antonie van Leeuwenhoek, 96, 569-578.
[Wu 2010] Wu, X.Q.; Wang, J.; Lue, Z.R.; Tang, H.M.; Park, D.; Oh, S.H.; Bhak, J.; Shi, L.; Park, Y.D.; Zou, F. Alpha-glucosidase folding during urea denaturation: enzyme kinetics and computational prediction (2010), Appl. Biochem. Biotechnol., 160, 1341-1355.
[Fonseca 2010] Fonseca, F.V.; Silva, J.R.; Samuels, R.I.; DaMatta, R.A.; Terra, W.R.; Silva, C.P. Purification and partial characterization of a midgut membrane-bound alpha-glucosidase from Quesada gigas (Hemiptera: Cicadidae) (2010), Comp. Biochem. Physiol. B, 155, 20-25.
[Zhou 2009] Zhou, C.; Xue, Y.; Zhang, Y.; Zeng, Y.; Ma, Y. Recombinant expression and characterization of Thermoanaerobacter tengcongensis thermostable alpha-glucosidase with regioselectivity for high yield isomaltooligosaccharides synthesis (2009), J. Microbiol. Biotechnol., 19, 1547-1556.
[Wu 2009b] Wu, X.Q.; Xu, H.; Yue, H.; Liu, K.Q.; Wang, X.Y. Inhibition kinetics and the aggregation of alpha-glucosidase by different denaturants (2009), Protein J., 28, 448-456.
[Carvalho 2010] Carvalho, A.F.; Boscolo, M.; da Silva, R.; Ferreira, H.; Gomes, E. Purification and characterization of the alpha-glucosidase produced by thermophilic fungus Thermoascus aurantiacus CBMAI 756 (2010), J. Microbiol., 48, 452-459.
[Park 2013] Park, J.E.; Park, S.H.; Woo, J.Y.; Hwang, H.S.; Cha, J.; Lee, H. Enzymatic properties of a thermostable alpha-glucosidase from acidothermophilic crenarchaeon Sulfolobus tokodaii strain 7 (2013), J. Microbiol. Biotechnol., 23, 56-63.
[Choi 2013] Choi, K.H.; Hwang, S.; Cha, J. Identification and characterization of MalA in the maltose/maltodextrin operon of Sulfolobus acidocaldarius DSM639 (2013), J. Bacteriol., 195, 1789-1799.
[Ferrer 2005] Ferrer, M.; Golyshina, O.V.; Plou, F.J.; Timmis, K.N.; Golyshin, P.N. A novel alpha-glucosidase from the acidophilic archaeon Ferroplasma acidiphilum strain Y with high transglycosylation activity and an unusual catalytic nucleophile (2005), Biochem. J., 391, 269-276.
[Golyshina 2006] Golyshina, O.V.; Golyshin, P.N.; Timmis, K.N.; Ferrer, M. The 'pH optimum anomaly' of intracellular enzymes of Ferroplasma acidiphilum (2006), Environ. Microbiol., 8, 416-425.
[Kaewmuangmoon 2013] Kaewmuangmoon, J.; Kilaso, M.; Leartsakulpanich, U.; Kimura, K.; Kimura, A.; Chanchao, C. Expression of a secretory alpha-glucosidase II from Apis cerana indica in Pichia pastoris and its characterization (2013), BMC Biotechnol., 13, 16.
[Seo 2011] Seo, S.; Choi, K.; Hwang, S.; Kim, J.; Park, C.; Rho, J.; Cha, J. Characterization of the catalytic and kinetic properties of a thermostable Thermoplasma acidophilum alpha-glucosidase and its transglucosylation reaction with arbutin (2011), J. Mol. Catal. B, 72, 305-312 .
[Jung 2016] Jung, J.H.; Seo, D.H.; Holden, J.F.; Kim, H.S.; Baik, M.Y.; Park, C.S. Broad substrate specificity of a hyperthermophilic alpha-glucosidase from Pyrobaculum arsenaticum (2016), Food Sci. Biotechnol., 25, 1665-1669 .
[Wang 2017b] Wang, S.; Wang, Q.; Zhou, Y.; Lu, Z.; Zhang, G.; Ma, Y. A new GH13 alpha-glucosidase from alkaliphilic Bacillus pseudofirmus 703 with both exo-alpha-1, 4-glucosidase and oligo-1, 6-glucosidase activities toward amylopectin (2017), Int. J. Biol. Macromol., 101, 973-982 .
[Kim 2017] Kim, N.R.; Jeong, D.W.; Ko, D.S.; Shim, J.H. Characterization of novel thermophilic alpha-glucosidase from Bifidobacterium longum (2017), Int. J. Biol. Macromol., 99, 594-599 .